# (2E,6E)-farnesyl-diphosphate diphosphate-lyase [cyclizing, (3S)-(+)-asterisca-2(9),6-diene-forming]
KEGG reaction R11826

[Equation]
trans,trans-Farnesyl diphosphate <=> (3S)-(+)-Asterisca-2(9),6-diene + Diphosphate

[Compounds]
  Diphosphate (C00013, H4P2O7)
  trans,trans-Farnesyl diphosphate (C00448, C15H28O7P2)
  (3S)-(+)-Asterisca-2(9),6-diene (C21677, C15H24)

[Enzymes]
  (3S)-(+)-asterisca-2(9),6-diene synthase (EC 4.2.3.161)

[Cross-references]
  RHEA: 53635
